# PhrR regulon

Organism: Aeromonas salmonicida subsp. salmonicida A449
Source: RegPrecise 3
Regulator type: Transcription factor
Regulation mode: repressor
Size: 12 genes in 1 operons
Method: comparative genomics reconstruction; positions are relative to the first gene's start codon

Regulated operons:
Operon COG3272-phrR-phr-PF10184-PF00106-PF01593-PF07103-PF02353-PF11086-PF09493-FIG026291-FIG002577
  Sites: TATACAGCTTCCATTATTTTGTATA at -75 (score 5.9); TATACAAGGAGTGCCAACATGTACA at -18 (score 6)
  COG3272 (ASA_3232): COG1683: Uncharacterized conserved protein / COG3272: Hypothetical protein YbgA
  phrR (ASA_3231): Transcriptional regulator, MerR family, associated with photolyase
  phr (ASA_3230): Deoxyribodipyrimidine photolyase (EC 4.1.99.3)
  PF10184 (ASA_3229): Protein of unknown function DUF2358
  PF00106 (ASA_3228): Oxidoreductase, short-chain dehydrogenase/reductase family (EC 1.1.1.-)
  PF01593 (ASA_3227): Flavin containing amine oxidoreductase
  PF07103 (ASA_3226): Protein of unknown function DUF1365
  PF02353 (ASA_3225): S-adenosyl-L-methionine dependent methyltransferase, similar to cyclopropane-fatty-acyl-phospholipid synthase
  PF11086 (ASA_3224): Protein of unknown function DUF2878
  PF09493 (ASA_3223): Tryptophan-rich protein (DUF2389)
  FIG026291 (ASA_3222): FIG026291: Hypothetical periplasmic protein
  FIG002577 (ASA_3221): FIG002577: Putative lipoprotein precursor

Biological process: Light-dependent DNA repair
Effector: Adenosylcobalamin; Blue light
Regulator family: MerR
Regulator locus tag: ASA_3231
Regulog: PhrR - Psychromonadaceae/Aeromonadales
